EC 1.14.14.20: phenol 2-monooxygenase (FADH2) (BRENDA) (part 1 of 2)
Reaction: phenol + FADH2 + O2 = catechol + FAD + H2O
Class: Oxidoreductases > Acting on paired donors, with incorporation or reduction of molecular oxygen > With reduced flavin or flavoprotein as one donor, and incorporation of one atom of oxygen into the other donor
Synonyms: FAD reductase, flavin reductase PheA2, PheA, PheA1, PheA2, phenol hydroxylase
BRENDA pathways: phenol degradation
KEGG pathways: Aminobenzoate degradation; Chlorocyclohexane and chlorobenzene degradation; Microbial metabolism in diverse environments
MetaCyc pathways: benzene degradation II (aerobic); phenol degradation I (aerobic)

Protein:
- Rhodococcus sp., Rhodococcus sp. P1, Geobacillus stearothermophilus [Straube 1987, Omokoko 2008]
- or Bacillus thermoglucosidasius, gene pheA2; Parageobacillus thermoglucosidasius, Parageobacillus thermoglucosidasius A7 [van den Heuvel 2004]
- A0A069AW73 (gene pheA1(1); gene pheA1(1)); Rhodococcus opacus, Rhodococcus opacus 1CP [Groening 2014]
- pheA1 (A7LCL0) (gene pheA1); Rhodococcus erythropolis, Rhodococcus erythropolis CCM2595 [Szoekoel 2014]
- pheA1 (A7LCL0), pheA2 (A7LCL1) (pheA1 (A7LCL0): UPV-1; pheA1 (A7LCL0): PheA1; gene pheA1; pheA2 (A7LCL1): UPV-1; pheA2 (A7LCL1): PheA2; gene pheA2); Rhodococcus erythropolis, Rhodococcus erythropolis UPV-1 [Saa 2009]
- pheA2 (Q9LAG2), pheA1 (Q9LAG3) (pheA2 (Q9LAG2): PheA2; gene pheA2; pheA1 (Q9LAG3): PheA1; gene pheA1); Parageobacillus thermoglucosidasius, Parageobacillus thermoglucosidasius A7 [Orenes-Pinero 2013]
- pheA2 (Q9LAG2), pheA1 (Q9LAG3) (pheA2 (Q9LAG2): PheA2; or Bacillus thermoglucosidasius, gene pheA2; pheA1 (Q9LAG3): PheA1; or Bacillus thermoglucosidasius, gene pheA1); Parageobacillus thermoglucosidasius, Parageobacillus thermoglucosidasius A7 [Kirchner 2003, Duffner 2000]
- Q0SDR7 (gene pheA1); Rhodococcus jostii [Szoekoel 2014]

Reaction and mechanism:
- phenol + FADH2 + O2 = catechol + FAD + H2O (smaller flavin reductase PheA2 component catalyzes the NADH-dependent reduction of free FAD according to a ping pong bisubstrate-biproduct mechanism); Parageobacillus thermoglucosidasius [van den Heuvel 2004]

Natural substrates and products:
- enzyme components PheA2 and PheA1 show no protein-protein interaction; Parageobacillus thermoglucosidasius, Parageobacillus thermoglucosidasius A7 [Kirchner 2003]
- substrate speccificities of the three isozymes, overview; Rhodococcus opacus, Rhodococcus opacus 1CP [Groening 2014]
- 2,4-dichlorophenol + FADH2 + O2 -> 2,4-dichlorocatechol + FAD + H2O; Rhodococcus opacus, Rhodococcus opacus 1CP [Groening 2014]
- 2-chlorophenol + FADH2 + O2 -> 2-chlorocatechol + FAD + H2O (poor substrate for isozyme PheA1(1)); Rhodococcus opacus, Rhodococcus opacus 1CP [Groening 2014]
- 4-chlorophenol + FADH2 + O2 -> 4-chlorocatechol + FAD + H2O; Rhodococcus opacus, Rhodococcus opacus 1CP [Groening 2014]
- 4-methylphenol + FADH2 + O2 -> 4-methylcatechol + FAD + H2O; Rhodococcus opacus [Groening 2014]
- phenol + FADH2 + O2 -> catechol + FAD + H2O; Parageobacillus thermoglucosidasius, Parageobacillus thermoglucosidasius A7, Rhodococcus erythropolis, Rhodococcus opacus [Kirchner 2003, Saa 2009, Groening 2014, Orenes-Pinero 2013, Duffner 2000]
- phenol + FADH2 + O2 -> catechol + FAD + H2O (a two-component enzyme system: the smaller flavin reductase PheA2 component catalyzes the NADH-dependent reduction of free FAD according to a ping pong bisubstrate-biproduct mechanism. The reduced FAD is then used by the larger oxygenase component PheA1 to hydroxylate phenols to the corresponding catechols); Parageobacillus thermoglucosidasius, Parageobacillus thermoglucosidasius A7 [van den Heuvel 2004]
- phenol + NADPH + O2 -> ? (first step of phenol degradation); Rhodococcus sp. [Straube 1987]

Substrates and products:
- PheA1 is required for activity of flavin reductase PheA2, no activity by PheA1 or PheA2 alone; Parageobacillus thermoglucosidasius, Parageobacillus thermoglucosidasius A7 [Kirchner 2003]
- not: 3-nitrophenol, 4-nitrophenol; Rhodococcus sp., Rhodococcus sp. P1 [Straube 1987]
- the two-component phenol hydroxylase is completely unable to hydroxylate benzoate, 4-hydroxybenzoate, and orcinol; Rhodococcus erythropolis, Rhodococcus erythropolis UPV-1 [Saa 2009]
- 2-aminophenol + O2 + NADPH -> ?; Rhodococcus sp. [Straube 1987]
- 2-chlorophenol + FADH2 + O2 -> 2-chlorocatechol + FAD + H2O; Rhodococcus opacus, Rhodococcus opacus 1CP [Groening 2014]
- 2-chlorophenol + O2 + NADPH -> ?; Rhodococcus sp., Rhodococcus sp. P1 [Straube 1987]
- 2-methyl-phenol + O2 + NADPH -> ?; Rhodococcus sp. [Straube 1987]
- 3-aminophenol + O2 + NADPH -> ?; Rhodococcus sp. [Straube 1987]
- 3-chlorophenol + O2 + NADPH -> ?; Rhodococcus sp., Rhodococcus sp. P1 [Straube 1987]
- 3-methylphenol + O2 + NADPH -> ?; Rhodococcus sp. [Straube 1987]
- 3-nitrophenol + NAD(P)H + H+ + O2 -> ? + NAD(P)+ + H2O; Rhodococcus erythropolis, Rhodococcus erythropolis UPV-1 [Saa 2009]
- 4-aminophenol + O2 + NADPH -> ?; Rhodococcus sp. [Straube 1987]
- 4-chlorophenol + O2 + NADPH -> ?; Rhodococcus sp., Rhodococcus sp. P1 [Straube 1987]
- 4-methyl-phenol + O2 + NADPH -> ?; Rhodococcus sp. [Straube 1987]
- 4-nitrophenol + NAD(P)H + H+ + O2 -> ? + NAD(P)+ + H2O; Rhodococcus erythropolis, Rhodococcus erythropolis UPV-1 [Saa 2009]
- catechol + FMN + H2O <=> phenol + FMNH2 + O2; Rhodococcus erythropolis [Saa 2009]
- catechol + riboflavin + H2O <=> phenol + reduced riboflavin + O2; Rhodococcus erythropolis [Saa 2009]
- phenol + FADH2 + O2 -> catechol + FAD + H2O (PheA1 is required for activity, no activity by PheA2 alone. PheA2 acts according to a ping pong bi bi reaction mechanism in which NADH reduces the FAD cofactor, which in turn transfers electrons to the FAD substrate); Parageobacillus thermoglucosidasius, Parageobacillus thermoglucosidasius A7 [Kirchner 2003]
- phenol + FADH2 + O2 -> catechol + FAD + H2O (hydroxylation of phenol in vitro requires the presence of both PheA1 and PheA2 components, in addition to NADH and FAD, but the physical interaction between the proteins is not necessary for the reaction, Km for FAD is 0.0134 mM, Km for NADH is 0.0533 mM. The hydroxylation of phenol in vitro depends on the molar ratio of His6PheA2 and His6PheA1 present in the reaction mixture, an increase of the amount of His6PheA1 in the assay results in a higher phenol hydroxylase activity. In the assay, a reductase/oxygenase molar ratio of 1:10 is used); Rhodococcus erythropolis [Saa 2009]
- phenol + FADH2 + O2 -> catechol + FAD + H2O (hydroxylation of phenol in vitro requires the presence of both PheA1 and PheA2 components, in addition to NADH and FAD, but the physical interaction between the proteins is not necessary for the reaction. The hydroxylation of phenol in vitro depends on the molar ratio of His6PheA2 and His6PheA1 present in the reaction mixture, an increase of the amount of His6PheA1 in the assay results in a higher phenol hydroxylase activity. In the assay, a reductase/oxygenase molar ratio of 1:10 is used); Rhodococcus erythropolis [Saa 2009]
- phenol + FADH2 + O2 -> catechol + FAD + H2O (reactive exogenous FAD substrate binds in the NADH cleft after release of NAD product. PheA2 is able to bind one FAD cofactor and one FAD substrate); Parageobacillus thermoglucosidasius, Parageobacillus thermoglucosidasius A7 [van den Heuvel 2004]
- phenol + FMNH2 + O2 -> catechol + FMN + H2O; Parageobacillus thermoglucosidasius, Parageobacillus thermoglucosidasius A7 [Kirchner 2003]
- phenol + NAD(P)H + H+ + O2 -> catechol + NAD(P)+ + H2O; Geobacillus stearothermophilus [Omokoko 2008]
- phenol + NAD(P)H + H+ + O2 -> catechol + NAD(P)+ + H2O (hydroxylation of phenol in vitro requires the presence of both His6PheA1 and His6PheA2 components, in addition to NADH and FAD, but the physical interaction between the proteins is not necessary for the reaction); Rhodococcus erythropolis, Rhodococcus erythropolis UPV-1 [Saa 2009]
- phenol + NADH + H+ + O2 -> catechol + NAD+ + H2O (the two-protein system phenol hydroxylase consists of an oxygenase (PheA1) and a flavin reductase (PheA2). PheA1 catalyzes the efficient ortho-hydroxylation of phenol to catechol when supplemented with PheA2 and FAD/NADH. PheA1 catalyzes the NADH-dependent reduction of free flavins according to a ping pong bi bi mechanism); Parageobacillus thermoglucosidasius, Parageobacillus thermoglucosidasius A7 [Kirchner 2003]
- phenol + NADH + H+ + O2 <=> catechol + NAD+ + H2O; Rhodococcus erythropolis, Rhodococcus erythropolis UPV-1 [Saa 2009]
- phenol + NADPH + O2 -> catechol + NADP+ + H2O; Rhodococcus sp., Rhodococcus sp. P1 [Straube 1987]
- phenol + reduced riboflavin + O2 -> catechol + riboflavin + H2O; Parageobacillus thermoglucosidasius, Parageobacillus thermoglucosidasius A7 [Kirchner 2003]
- phloroglucinol + O2 + NADPH -> ?; Rhodococcus sp. [Straube 1987]
- pyrogallol + O2 + NADPH -> ?; Rhodococcus sp. [Straube 1987]
- quinol + O2 + NADPH -> 1,2,4-trihydroxybenzene + NADP+ + H2O; Rhodococcus sp. [Straube 1987]
- resorcinol + NAD(P)H + H+ + O2 -> ? + NAD(P)+ + H2O; Rhodococcus erythropolis, Rhodococcus erythropolis UPV-1 [Saa 2009]
- resorcinol + NADPH + O2 -> ?; Rhodococcus sp. [Straube 1987]

Cofactors:
- reactive exogenous FAD substrate binds in the NADH cleft after release of NAD product. PheA2 is able to bind one FAD cofactor and one FAD substrate. PheA2 contains a dual binding cleft for NADH and FAD substrate, which alternate during catalysis. No activity with FMN, riboflavin, and NADPH; Parageobacillus thermoglucosidasius [van den Heuvel 2004]
- the flavoprotein monooxygenase uses electrons of NAD(P)H to activate and cleave a molecule of oxygen through the formation of an intermediate flavin hydroperoxide and enable the incorporation of an oxygen atom into the substrate; Rhodococcus erythropolis [Saa 2009]
- the free FAD acts as a true substrate. In addition to FAD, PheA2 is also active with FMN and riboflavin. The turnover rate of PheA2 with free flavins is strongly dependent on temperature. At 25°C, the activity with FMN and riboflavin is much higher than with FAD, but when the temperature is raised to 53°C, the turnover rates with the different flavins becomes nearly identical. Dichlorophenolindophenol is a poor cofactor; Parageobacillus thermoglucosidasius [Kirchner 2003]
- FAD; Rhodococcus erythropolis [Saa 2009]
- FAD (PheA2 uses FAD both as a substrate and as a prosthetic group, strictly dependent on, neither FMN nor riboflavin can replace FAD in this reaction. PheA2 is a a homodimer, with each subunit containing a highly fluorescent FAD prosthetic group); Parageobacillus thermoglucosidasius [Kirchner 2003]
- FAD (activity of the oxygenase component His6PheA1 of phenol hydroxylase is strictly dependent on FAD); Rhodococcus erythropolis [Saa 2009]
- FADH2; Rhodococcus erythropolis, Parageobacillus thermoglucosidasius [Saa 2009, Orenes-Pinero 2013, Duffner 2000]
- FADH2 (FAD is again reduced at the expense of NADH and NADPH); Rhodococcus opacus [Groening 2014]
- FADH2 (FAD is bound to PheA2, binding structure analysis, overview); Parageobacillus thermoglucosidasius [Kirchner 2003]
- FADH2 (PheA2 is a single domain homodimeric protein with each FAD-containing subunit being organized around a six-stranded beta-sheet and a capping alpha-helix. The tightly bound FAD prosthetic group binds near the dimer interface, and the re face of the FAD isoalloxazine ring is fully exposed to solvent, binding structure, overview); Parageobacillus thermoglucosidasius [van den Heuvel 2004]
- FMN; Parageobacillus thermoglucosidasius, Rhodococcus erythropolis [Kirchner 2003, Saa 2009]
- NADH; Parageobacillus thermoglucosidasius, Rhodococcus erythropolis [Kirchner 2003, Saa 2009]
- NADH (NADH is a much better coenzyme for PheA2 than NADPH); Parageobacillus thermoglucosidasius [Kirchner 2003]
- NADH (PheA2 uses NADH in order to reduce FAD, according to a random sequential kinetic mechanism); Rhodococcus erythropolis [Saa 2009]
- NADH (addition of NADH to crystalline PheA2 reduces the flavin cofactor, the NAD product is bound in a wide solvent-accessible groove adopting an unusual folded conformation with ring stacking, binding structure, overview); Parageobacillus thermoglucosidasius [van den Heuvel 2004]
- NADH (preferred compared to NADPH); Rhodococcus erythropolis [Saa 2009]
- NADPH; Rhodococcus sp., Rhodococcus erythropolis [Straube 1987, Saa 2009]
- NADPH (can be used instead of NADH as electron donor, using either FAD or FMN as electron acceptor, but with an affinity 5fold or 10fold lower than NADH, respectively); Rhodococcus erythropolis [Saa 2009]
- riboflavin; Parageobacillus thermoglucosidasius [Kirchner 2003]

Metals and ions:
- Mg2+ (1 mM activates by 27%); Rhodococcus erythropolis [Saa 2009]
- Mg2+ (activates 13% at 1 mM); Rhodococcus erythropolis [Saa 2009]
- Mn2+ (1 mM activates by 13%); Rhodococcus erythropolis [Saa 2009]
- Mn2+ (activates 27% at 1 mM); Rhodococcus erythropolis [Saa 2009]

Activators (+):
- iodoacetamide, phenylmethylsulfonyl fluoride, and EDTA, at 1 mM, do not affect the activity of the pure enzyme; Rhodococcus erythropolis [Saa 2009]
- flavin reductase PheA2 (the two-protein system phenol hydroxylase consists of an oxygenase (PheA1) and a flavin reductase (PheA2). PheA1 shows almost no phenol hydroxylase activity when assayed at 50°C and pH 7.0 in absence of PheA2. The PheA1-mediated conversion of phenol to catechol is strongly stimulated in presence of catalytic amounts of PheA2); Parageobacillus thermoglucosidasius [Kirchner 2003]
- phenol hydroxylase PheA2 (PheA1-mediated conversion of phenol to catechol is strongly stimulated in the presence of catalytic amounts of PheA2); Parageobacillus thermoglucosidasius [Kirchner 2003]

Inhibitors (-):
- no effect by 1 mM of iodoacetamide, phenylmethylsulfoxide, or EDTA; Rhodococcus erythropolis [Saa 2009]
- 4-hydroxymercuribenzoate (complete inhibition at 0.02 mM); Rhodococcus erythropolis [Saa 2009]
- Ag+ (0.02 mM completely inhibits; complete inhibition at 0.02 mM); Rhodococcus erythropolis [Saa 2009]
- Co2+ (1 mM inhibits by 20%; 20% inhibition at 1 mM); Rhodococcus erythropolis [Saa 2009]
- Cu2+ (0.02 mM completely inhibits; complete inhibition at 0.02 mM); Rhodococcus erythropolis [Saa 2009]
- FAD (with respect to the total phenol hydroxylase activity, concentrations higher than 0.01 mM inhibit the catalyzed reaction; with respect to the total phenol hydroxylase activity, concentrations higher than 0.01 mM inhibit the catalyzed reaction); Rhodococcus erythropolis [Saa 2009]
- Fe2+ (1 mM inhibits by 49%; 49% inhibition at 1 mM); Rhodococcus erythropolis [Saa 2009]
- Fe3+ (0.1 mM inhibits by 23%, 1 mM completely inhibits; complete inhibition at 1 mM); Rhodococcus erythropolis [Saa 2009]
- N-ethylmaleimide (0.1 mM inhibits by 38%, 1 mM completely inhibits; complete inhibition at 1 mM); Rhodococcus erythropolis [Saa 2009]
- Ni2+ (0.1 mM inhibits by 79%, 1 mM completely inhibits; complete inhibition at 1 mM); Rhodococcus erythropolis [Saa 2009]
- p-hydroxymercuribenzoate (0.0005 mM inhibits by 53%,0.02 mM completely inhibits the enzymic activity); Rhodococcus erythropolis [Saa 2009]
- Zn2+ (1 mM inhibits by 77%; 77% inhibition at 1 mM); Rhodococcus erythropolis [Saa 2009]

KM:
- kinetic analysis of PheA2, NADH-dependent activities of PheA2 with different electron acceptors, overview; Parageobacillus thermoglucosidasius [Kirchner 2003]
- 0.0016 mM for FAD (NADH-dependent reduction, 25°C, pH 7.0, recombinant PheA2); Parageobacillus thermoglucosidasius [Kirchner 2003]
- 0.0055 mM for FMN (NADH-dependent reduction, 25°C, pH 7.0, recombinant PheA2); Parageobacillus thermoglucosidasius [Kirchner 2003]
- 0.0055 mM for riboflavin (NADH-dependent reduction, 25°C, pH 7.0, recombinant PheA2); Parageobacillus thermoglucosidasius [Kirchner 2003]
- 0.0134 mM for FAD; Rhodococcus erythropolis [Saa 2009]
- 0.0533 mM for NADH; Rhodococcus erythropolis [Saa 2009]
- 0.0677 mM for riboflavin; Rhodococcus erythropolis [Saa 2009]
- 0.0691 mM for FMN; Rhodococcus erythropolis [Saa 2009]
- 0.271 mM for NADPH (with FAD as electron acceptor); Rhodococcus erythropolis [Saa 2009]
- 0.606 mM for NADPH (with FMN as electron acceptor); Rhodococcus erythropolis [Saa 2009]

kcat:
- 147 s-1 for riboflavin (NADH-dependent reduction, 25°C, pH 7.0, recombinant PheA2); Parageobacillus thermoglucosidasius [Kirchner 2003]
- 180 s-1 for FMN (NADH-dependent reduction, 25°C, pH 7.0, recombinant PheA2); Parageobacillus thermoglucosidasius [Kirchner 2003]
- 43 s-1 for FAD (NADH-dependent reduction, 25°C, pH 7.0, recombinant PheA2); Parageobacillus thermoglucosidasius [Kirchner 2003]

kcat/KM:
- 26700 mM-1 s-1 for riboflavin (NADH-dependent reduction, 25°C, pH 7.0, recombinant PheA2); Parageobacillus thermoglucosidasius [Kirchner 2003]
- 26900 mM-1 s-1 for FAD (NADH-dependent reduction, 25°C, pH 7.0, recombinant PheA2); Parageobacillus thermoglucosidasius [Kirchner 2003]
- 32700 mM-1 s-1 for FMN (NADH-dependent reduction, 25°C, pH 7.0, recombinant PheA2); Parageobacillus thermoglucosidasius [Kirchner 2003]

Specific activity:
- 0.004 µmol/min/mg (specific NADH:FAD reductase activity, pH 7.0 50°C, in absence of phenol hydroxylase PheA2); Parageobacillus thermoglucosidasius [Kirchner 2003]
- 0.32 µmol/min/mg (specific NADH:FAD reductase activity, pH 7.0 50°C, in presence of 1 mM phenol hydroxylase PheA2); Parageobacillus thermoglucosidasius [Kirchner 2003]
- 0.32 µmol/min/mg (specific activity of PheA1 in presence of PheA2); Parageobacillus thermoglucosidasius [Kirchner 2003]
- 41.7 µmol/min/mg (purified recombinant enzyme PheA2, pH 6.8, 30°C); Rhodococcus erythropolis [Saa 2009]
- 411.7 µmol/min/mg; Rhodococcus erythropolis [Saa 2009]
- 802 µmol/min/mg (specific NADH:FAD reductase activity of purified recombinant PheA2, pH 7.0, 53°C); Parageobacillus thermoglucosidasius [Kirchner 2003]

Function:
- PheA2 homology modeling using the structure of ferric reductase (FeR) from Archaeoglobus fulgidus with NADP+ bound, PDB ID 1IOS, as template, overview; Parageobacillus thermoglucosidasius [Kirchner 2003]
- structure analysis and modeling; Parageobacillus thermoglucosidasius [van den Heuvel 2004]
- evolution (phylogenetic analysis shows exceptional high similarities of PheA1(1-3) and PheA2(1-3) to putative phenol hydroxylases in several Rhodococcus strains, overview); Rhodococcus opacus [Groening 2014]
- metabolism (the gene cluster comprising genes catA, catB, catC, catR, pheR, pheA2, pheA1, is involved in the ortho-cleavage pathway of phenol, the key enzyme of the phenol degradation pathway is the two-component phenol hydroxylase. Regulation analysis, the type of carbon catabolite repression and the temporal transcriptional pattern during cultivation are different in each of the analyzed phe clusters from Rhodococcus erythropolis and Rhodococcus jostii); Rhodococcus erythropolis, Rhodococcus jostii [Szoekoel 2014]
- physiological function (Geobacillus thermoglucosidasius strain A7 degrades phenol at 65°C via the meta cleavage pathway); Parageobacillus thermoglucosidasius [Duffner 2000]
- physiological function (phenol hydroxylase (PheA) catalyzes the first step in the degradation of phenol in Geobacillus thermoglucosidasius strain A7 is described. The two-protein system, encoded by the pheA1 and pheA2 genes, consists of an oxygenase (PheA1) and a flavin reductase (PheA2)); Parageobacillus thermoglucosidasius [Kirchner 2003]
- physiological function (phenol hydroxylase is a two-component enzyme encoded by pheA1 and pheA2 genes and strictly dependent on NADH and FAD. The intracellular enzyme is a clear example of a two-component tetrameric flavoprotein hydroxylase, in which flavin reduction and substrate oxygenation take place in the same protein); Parageobacillus thermoglucosidasius [Orenes-Pinero 2013]
- physiological function (phenol-degrading aerobic bacteria are able to convert phenol into nontoxic intermediates of the tricarboxylic acid cycle via an ortho or meta pathway. The monooxygenation of the aromatic ring constitutes the first step in the biodegradation of many phenolic compounds. The two-component flavin-dependent monooxygenase phenol hydroxylase catalyzes the conversion of phenol to catechol in Rhodococcus erythropolis UPV-1. Recombinant PheA1 has no phenol hydroxylase activity on its own. Recombinant PheA2 is a flavin reductase that uses NAD(P)H in order to reduce flavin adenine dinucleotide (FAD), according to a random sequential kinetic mechanism. The hydroxylation of phenol in vitro requires the presence of both PheA1 and PheA2 components, in addition to NADH and FAD, but the physical interaction between the proteins is not necessary for the reaction. The enzymic activity catalyzed in vitro by His6PheA2 is essential to carry out the hydroxylation of phenol by His6PheA1); Rhodococcus erythropolis [Saa 2009]
- physiological function (the catabolism of toxic phenols in the thermophilic organism Bacillus thermoglucosidasius A7 is initiated by a two-component enzyme system. The smaller flavin reductase PheA2 component catalyzes the NADH-dependent reduction of free FAD according to a pingpong bisubstrate-biproduct mechanism. The reduced FAD is then used by the larger oxygenase component PheA1 to hydroxylate phenols to the corresponding catechols); Parageobacillus thermoglucosidasius [van den Heuvel 2004]

Expression:
- no repression by glucose or glycerol; Rhodococcus erythropolis [Szoekoel 2014]
- down-regulated (the activity of the key enzyme of the phenol degradation pathway, two-component phenol hydroxylase, encoded by genes pheA2-pheA1, is repressed substantially by succinate, quantitative RT-PCR reveals that expression of the phe genes is suppressed by succinate at the transcriptional level); Rhodococcus erythropolis [Szoekoel 2014]
- up-regulated (the activity of the key enzyme of the phenol degradation pathway, two-component phenol hydroxylase, is induced by phenol, quantitative RT-PCR reveals that expression of the phe genes is induced by phenol at the transcriptional level); Rhodococcus erythropolis [Szoekoel 2014]

Localisation:
- intracellular; Parageobacillus thermoglucosidasius [Duffner 2000]

Source tissue:
- cell culture (strain UPV-1 is able to grow on phenol as the sole carbon and energy source); Rhodococcus erythropolis [Saa 2009]

Variants:
- optimisation of conditions for diphenol and hydroxytyrosol production by transformed Escherichia coli cells; Parageobacillus thermoglucosidasius [Orenes-Pinero 2013]

Subunits:
- the large subunit of this enzyme is encoded by pheA1 gene and gives rise to a 57 kDa protein. The protein has hydroxylase activity, is a homodimer, but has no activity by its own; Parageobacillus thermoglucosidasius [Orenes-Pinero 2013]
- the minor component encoded by pheA2 gene has a predicted molecular mass of 17.8 kDa, it is a homodimer and shows a specific NADH:FAD reductase activity; Parageobacillus thermoglucosidasius [Orenes-Pinero 2013]
- the oxygenase component PheA1 is a dimer: 2 * 57000, SDS-PAGE. The flavin reductase PheA2 is a dimer: 2 * 18000, SDS-PAGE; Parageobacillus thermoglucosidasius [Kirchner 2003]
- x * 18000, about, sequence calculation; Parageobacillus thermoglucosidasius [Duffner 2000]
- x * 44200, sequence analysis, monooxygenase subunit of the phenol hydroxylase (PheA1). x * 16900, sequence analysis, flavin reductase subunit of the phenol hydroxylase (PheA2); Geobacillus stearothermophilus [Omokoko 2008]
- x * 57000, about, sequence calculation; Parageobacillus thermoglucosidasius [Duffner 2000]
- homodimer (2 * 17800, PheA2, about, sequence calculation); Parageobacillus thermoglucosidasius [Orenes-Pinero 2013]
- homodimer (2 * 18000, about, recombinant PheA2 protein, SDS-PAGE); Parageobacillus thermoglucosidasius [Kirchner 2003]
- homodimer (2 * 20350, sequence analysis, 2 * 22000, SDS-PAGE, 2 * 22550, mass spectrometry); Rhodococcus erythropolis [Saa 2009]
- homodimer (2 * 22550, recombinant His6-tagged PheA2, mass spectrometry, 2 * 20350, sequence calculation, 2 * 22000, recombinant His6-tagged PheA2, SDS-PAGE); Rhodococcus erythropolis [Saa 2009]
- homodimer (2 * 57000, SDS-PAGE); Parageobacillus thermoglucosidasius [Orenes-Pinero 2013]
- homodimer (PheA2 is a single domain homodimeric protein with each FAD-containing subunit being organized around a six-stranded beta-sheet and a capping alpha-helix. The tightly bound FAD prosthetic group binds near the dimer interface, and the re face of the FAD isoalloxazine ring is fully exposed to solvent. PheA2 contains a dual binding cleft for NADH and FAD substrate, which alternate during catalysis); Parageobacillus thermoglucosidasius [van den Heuvel 2004]
- homotetramer (4 * 60720, sequence analysis, 4 * 62000, SDS-PAGE, 4 * 62078, mass spectrometry); Rhodococcus erythropolis [Saa 2009]
- homotetramer (4 * 62078, recombinant His6-tagged PheA1, mass spectrometry, 4 * 60720, sequence calculation, 4 * 62000, recombinant His6-tagged PheA1, SDS-PAGE); Rhodococcus erythropolis [Saa 2009]
- oligomer (homotetrameric or homohexameric structure, all phenol hydroxylase isoenzymes, x * 59000-63000, SDS-PAGE); Rhodococcus opacus [Groening 2014]

Molecular weight:
- PheA1 has a MW of 120000 Da as determined by gel filtration. PheA2 has a MW of 35000 Da as determined by gel filtration; Parageobacillus thermoglucosidasius [Kirchner 2003]
- 16900 Da (x * 44200, sequence analysis, monooxygenase subunit of the phenol hydroxylase (PheA1). x * 16900, sequence analysis, flavin reductase subunit of the phenol hydroxylase (PheA2)); Geobacillus stearothermophilus [Omokoko 2008]
- 17800 Da (2 * 17800, PheA2, about, sequence calculation); Parageobacillus thermoglucosidasius [Orenes-Pinero 2013]
- 18000 Da (2 * 18000, about, recombinant PheA2 protein, SDS-PAGE); Parageobacillus thermoglucosidasius [Kirchner 2003]
- 18000 Da (the oxygenase component PheA1 is a dimer: 2 * 57000, SDS-PAGE. The flavin reductase PheA2 is a dimer: 2 * 18000, SDS-PAGE); Parageobacillus thermoglucosidasius [Kirchner 2003]
- 18000 Da (x * 18000, about, sequence calculation); Parageobacillus thermoglucosidasius [Duffner 2000]
- 20350 Da (2 * 20350, sequence analysis, 2 * 22000, SDS-PAGE, 2 * 22550, mass spectrometry); Rhodococcus erythropolis [Saa 2009]
- 20350 Da (2 * 22550, recombinant His6-tagged PheA2, mass spectrometry, 2 * 20350, sequence calculation, 2 * 22000, recombinant His6-tagged PheA2, SDS-PAGE); Rhodococcus erythropolis [Saa 2009]
- 22000 Da (2 * 20350, sequence analysis, 2 * 22000, SDS-PAGE, 2 * 22550, mass spectrometry); Rhodococcus erythropolis [Saa 2009]
- 22000 Da (2 * 22550, recombinant His6-tagged PheA2, mass spectrometry, 2 * 20350, sequence calculation, 2 * 22000, recombinant His6-tagged PheA2, SDS-PAGE); Rhodococcus erythropolis [Saa 2009]
- 22550 Da (2 * 20350, sequence analysis, 2 * 22000, SDS-PAGE, 2 * 22550, mass spectrometry); Rhodococcus erythropolis [Saa 2009]
- 22550 Da (2 * 22550, recombinant His6-tagged PheA2, mass spectrometry, 2 * 20350, sequence calculation, 2 * 22000, recombinant His6-tagged PheA2, SDS-PAGE); Rhodococcus erythropolis [Saa 2009]
- 236000 Da (gel filtration); Rhodococcus erythropolis [Saa 2009]
- 236000 Da (recombinant PheA1, gel filtration); Rhodococcus erythropolis [Saa 2009]
- 238000 Da (non-denaturing-PAGE followed by staining with Coomassie Brilliant Blue); Rhodococcus erythropolis [Saa 2009]
- 290000-310000 Da (isozymes, gel filtration); Rhodococcus opacus [Groening 2014]
- 35000 Da (recombinant PheA2 protein, gel filtration); Parageobacillus thermoglucosidasius [Kirchner 2003]
- 44200 Da (x * 44200, sequence analysis, monooxygenase subunit of the phenol hydroxylase (PheA1). x * 16900, sequence analysis, flavin reductase subunit of the phenol hydroxylase (PheA2)); Geobacillus stearothermophilus [Omokoko 2008]
- 45000 Da (gel filtration); Rhodococcus erythropolis [Saa 2009]
- 45000 Da (recombinant PheA2, gel filtration); Rhodococcus erythropolis [Saa 2009]
- 57000 Da (2 * 57000, SDS-PAGE); Parageobacillus thermoglucosidasius [Orenes-Pinero 2013]
- 57000 Da (the oxygenase component PheA1 is a dimer: 2 * 57000, SDS-PAGE. The flavin reductase PheA2 is a dimer: 2 * 18000, SDS-PAGE); Parageobacillus thermoglucosidasius [Kirchner 2003]
- 57000 Da (x * 57000, about, sequence calculation); Parageobacillus thermoglucosidasius [Duffner 2000]
- 60720 Da (4 * 60720, sequence analysis, 4 * 62000, SDS-PAGE, 4 * 62078, mass spectrometry); Rhodococcus erythropolis [Saa 2009]
- 60720 Da (4 * 62078, recombinant His6-tagged PheA1, mass spectrometry, 4 * 60720, sequence calculation, 4 * 62000, recombinant His6-tagged PheA1, SDS-PAGE); Rhodococcus erythropolis [Saa 2009]
- 62000 Da (4 * 60720, sequence analysis, 4 * 62000, SDS-PAGE, 4 * 62078, mass spectrometry); Rhodococcus erythropolis [Saa 2009]
- 62000 Da (4 * 62078, recombinant His6-tagged PheA1, mass spectrometry, 4 * 60720, sequence calculation, 4 * 62000, recombinant His6-tagged PheA1, SDS-PAGE); Rhodococcus erythropolis [Saa 2009]
- 62078 Da (4 * 60720, sequence analysis, 4 * 62000, SDS-PAGE, 4 * 62078, mass spectrometry); Rhodococcus erythropolis [Saa 2009]
- 62078 Da (4 * 62078, recombinant His6-tagged PheA1, mass spectrometry, 4 * 60720, sequence calculation, 4 * 62000, recombinant His6-tagged PheA1, SDS-PAGE); Rhodococcus erythropolis [Saa 2009]

pH optimum:
- the pH-optimum of the NADH:FAD reductase activity of PheA2 is pH 6.7; Parageobacillus thermoglucosidasius [Kirchner 2003]
- 6.7 (NADH:FAD reductase activity of PheA2); Parageobacillus thermoglucosidasius [Kirchner 2003]
- 6.8; Rhodococcus erythropolis [Saa 2009]
- 6.8 (assay at); Rhodococcus erythropolis [Saa 2009]
- 7 (assay at); Parageobacillus thermoglucosidasius [Kirchner 2003, van den Heuvel 2004]
- 7.2 (assay at); Rhodococcus opacus [Groening 2014]
- 7.9; Rhodococcus sp. [Straube 1987]

References:
[Straube 1987] Straube, G. Phenol hydroxylase from Rhodococcus sp. P 1 (1987), J. Basic Microbiol., 27, 229-232.
[Kirchner 2003] Kirchner, U.; Westphal, A.H.; Muller, R.; van Berkel, W.J. Phenol hydroxylase from Bacillus thermoglucosidasius A7, a two-protein component monooxygenase with a dual role for FAD (2003), J. Biol. Chem., 278, 47545-47553.
[Omokoko 2008] Omokoko, B.; Jaentges, U.K.; Zimmermann, M.; Reiss, M.; Hartmeier, W. Isolation of the phe-operon from G. stearothermophilus comprising the phenol degradative meta-pathway genes and a novel transcriptional regulator (2008), BMC Microbiol., 8, 197.
[Saa 2009] Saa, L.; Jaureguibeitia, A.; Largo, E.; Llama, M.J.; Serra, J.L. Cloning, purification and characterization of two components of phenol hydroxylase from Rhodococcus erythropolis UPV-1 (2009), Appl. Microbiol. Biotechnol., 86, 201-211.
[Szoekoel 2014] Szoekoel, J.; Rucka, L.; Simcikova, M.; Halada, P.; Nesvera, J.; Patek, M. Induction and carbon catabolite repression of phenol degradation genes in Rhodococcus erythropolis and Rhodococcus jostii (2014), Appl. Microbiol. Biotechnol., 98, 8267-8279.
[Groening 2014] Groening, J.; Eulberg, D.; Tischler, D.; Kaschabek, S.; Schloemann, M. Gene redundancy of two-component (chloro)phenol hydroxylases in Rhodococcus opacus 1CP (2014), FEMS Microbiol. Lett., 361, 68-75.
[Orenes-Pinero 2013] Orenes-Pinero, E.; Garcia-Carmona, F.; Sanchez-Ferrer, A. A new process for obtaining hydroxytyrosol using transformed Escherichia coli whole cells with phenol hydroxylase gene from Geobacillus thermoglucosidasius (2013), Food Chem., 139, 377-383.
[Duffner 2000] Duffner, F.M.; Kirchner, U.; Bauer, M.P.; Mueller, R. Phenol/cresol degradation by the thermophilic Bacillus thermoglucosidasius A7: cloning and sequence analysis of five genes involved in the pathway (2000), Gene, 256, 215-221.
[van den Heuvel 2004] van den Heuvel, R.H.; Westphal, A.H.; Heck, A.J.; Walsh, M.A.; Rovida, S.; van Berkel, W.J.; Mattevi, A. Structural studies on flavin reductase PheA2 reveal binding of NAD in an unusual folded conformation and support novel mechanism of action (2004), J. Biol. Chem., 279, 12860-12867.